# RELA (RELA proto-oncogene, NF-kB subunit) (part 4 of 7)

Organism: Homo sapiens
Source: CollecTRI2
Regulator class: DNA-binding transcription factor
Content: signed links from curated resources and from text mining of abstracts (ExTRI2); counts in brackets are statements of an increase or a decrease

Activated targets, continued:
- HMGA2: ExTRI2 (2 up, 0 down); PMID 31234706, 35838559
- SMURF1: ExTRI2 (4 up, 1 down); PMID 26252093, 23690607, 23042144
- THBS1: ExTRI2 (4 up, 2 down); PMID 25501558, 23933487, 25313537, 19414528, 25963668, 22223149, 33414684
- CCR2 (C-C motif chemokine receptor 2): ExTRI2, TRRUST (13 up, 2 down); PMID 19156404, 26799633, 22207688, 24344240, 19166999, 35834956, 29258824, 28409543 and 5 more
- IRS2: ExTRI2; PMID 31061619
- NLRP1: ExTRI2 (9 up, 0 down); PMID 32922182, 37043073, 28092085, 30286036, 30560913
- METTL14: ExTRI2; PMID 34458141
- BAG4: ExTRI2; PMID 11225847, 19843862
- PRL: ExTRI2 (2 up, 0 down); PMID 16254029, 12221085
- ZAP70: ExTRI2; PMID 10574981
- TNFSF13: NTNU Curated (2 up, 0 down); PMID 22296504
- ACP3: ExTRI2 (2 up, 0 down); PMID 15240830, 23698773
- LIF: ExTRI2 (7 up, 0 down); PMID 15358109, 35280694, 37737566, 15341921, 16143135, 10611258, 22894638
- YWHAH: ExTRI2 (2 up, 0 down); PMID 30572915
- ATR: ExTRI2; PMID 27342972
- NOS2: ExTRI2, TRRUST, TFactS, GEREDB, NTNU Curated, DoRothEA_A (1252 up, 64 down); PMID 15350552, 17081374, 17720813, 18057724, 15170030, 16283237, 16318585, 19766095 and 1147 more
- TBC1D4: ExTRI2 (2 up, 0 down); PMID 31375681, 21987722
- FASN: ExTRI2; PMID 36096355, 25674239
- GRM3: ExTRI2; PMID 16764720
- BRD2: ExTRI2; PMID 30300821
- ARID5A: ExTRI2; PMID 28168301, 31867000
- OGT: ExTRI2; PMID 34391182
- NOS3: ExTRI2, HTRI, TRRUST, DoRothEA_A (25 up, 22 down); PMID 18397880, 17081374, 24769202, 32702443, 11996947, 23266106, 16157693, 17644577 and 29 more
- ZNF202: ExTRI2; PMID 26922321, 22498566
- MECP2: ExTRI2 (2 up, 0 down); PMID 23123205
- RAB10: ExTRI2; PMID 37313303
- MUC16 (mucin 16, cell surface associated): ExTRI2 (5 up, 0 down); PMID 26918940, 33456530, 33056994
- S100A1: ExTRI2 (2 up, 0 down); PMID 35019713, 31885098
- KHDRBS1: ExTRI2; PMID 27458801
- PYCARD: ExTRI2 (3 up, 1 down); PMID 16715133, 30096289, 36881383, 29666475, 35714510
- DNMT1: ExTRI2, NTNU Curated (8 up, 0 down); PMID 23457487, 24025864, 27421653, 28318634, 34749775, 27212035, 27259275
- AIRE: ExTRI2 (4 up, 0 down); PMID 10203942, 26364592, 26643138, 27011037
- ADORA3: ExTRI2, TRRUST (5 up, 0 down); PMID 17216675, 19426966, 19639290, 18636149
- CLEC4E: ExTRI2 (6 up, 0 down); PMID 28017324, 21282371, 25202022
- PTGER4: ExTRI2, TRRUST; PMID 23300802, 26689593
- FLT4: ExTRI2, TRRUST (14 up, 0 down); PMID 19901262, 27639612, 34670407, 21166921, 27203545, 30381665, 25190507, 28598999
- HSPE1: ExTRI2; PMID 33428903
- CRH: ExTRI2 (10 up, 0 down); PMID 24276461, 29374256, 23385670, 22734038, 26307012, 30642670, 25926400, 23239753
- TRIM21: ExTRI2, TRRUST; PMID 23391827, 28620393
- CTTN (cortactin): ExTRI2; PMID 16652145
- HSP90AA1: ExTRI2 (5 up, 0 down); PMID 17724475, 10760591, 25547980, 25497868, 36343453
- MACC1 (MET transcriptional regulator MACC1): ExTRI2 (3 up, 0 down); PMID 32670264, 27529686
- STC1: ExTRI2, NTNU Curated (8 up, 0 down); PMID 18652825, 23382863, 22493143, 27461417, 30187766, 26729791, 25816401, 37158903
- MIR26B: ExTRI2; PMID 26371058
- IRF2: ExTRI2; PMID 8106512, 16705740, 7507207
- L1CAM (L1 cell adhesion molecule): ExTRI2; PMID 35473609
- NGF: ExTRI2 (19 up, 2 down); PMID 16549052, 9453564, 29844123, 25296021, 30260705, 20391021, 26668319, 30721702 and 7 more
- TNFRSF12A: ExTRI2 (7 up, 0 down); PMID 17018610, 24337061, 27821799, 36690641, 33269537, 36626628
- TSLP: ExTRI2, TRRUST (79 up, 2 down); PMID 22270071, 29250125, 21148792, 21463955, 30924922, 17213320, 18832669, 32623837 and 59 more
- SLC52A3: ExTRI2 (2 up, 0 down); PMID 29428966
- SLC2A1: ExTRI2 (3 up, 0 down); PMID 31839825, 29467405
- IL1A: ExTRI2, TRRUST, CytReg, DoRothEA_A (72 up, 8 down); PMID 17612514, 27076634, 27371733, 21131967, 23195252, 21106671, 8052854, 31354715 and 79 more
- EGF: ExTRI2 (2 up, 0 down); PMID 20035721, 37015904, 36343453
- NFKB1: ExTRI2, TRRUST, GEREDB, DoRothEA_A (28 up, 4 down); PMID 20596645, 19469019, 16135789, 9417120, 11112449, 30828084, 1740105, 8454856 and 33 more
- SEMA4A: ExTRI2 (2 up, 0 down); PMID 26303122, 30685700
- ADGRE5 (adhesion G protein-coupled receptor E5): ExTRI2 (2 up, 0 down); PMID 30622051
- TYR: ExTRI2 (2 up, 0 down); PMID 33371432, 10102625
- BBC3: ExTRI2 (9 up, 1 down); PMID 32268166, 24065225, 34667163, 25555870, 24563542, 19444283, 26375985, 31182761 and 2 more
- NFKBIA: ExTRI2, TRRUST, IntAct, DoRothEA_A (23 up, 9 down); PMID 12885753, 11744993, 15499023, 17876798, 25759022, 19549902, 15464842, 11981037 and 33 more
- APOBEC3A: ExTRI2; PMID 34389714
- TNFRSF1A: ExTRI2 (9 up, 3 down); PMID 17627615, 16887827, 35772362, 18398488, 29621649, 29959727, 15647744, 35806134 and 10 more
- NAPSB: ExTRI2; PMID 15163399
- ALPP: ExTRI2 (9 up, 4 down); PMID 24810405, 16728240, 29442020, 20004646, 25798067, 35062861, 32722241, 22738794 and 2 more
- KPNA4: ExTRI2; PMID 22622040
- RNASE7: ExTRI2; PMID 21048787
- IRAK1: ExTRI2 (11 up, 3 down); PMID 16385231, 20937840, 22972459, 23794009, 22393448, 24357726, 26281537, 22891274 and 11 more
- SELPLG: ExTRI2 (2 up, 0 down); PMID 20014279, 36210579
- ITGA4: ExTRI2 (3 up, 0 down); PMID 20736369, 26034878, 28935990
- CFB: ExTRI2 (7 up, 0 down); PMID 2174104, 26984954, 19273909, 29759145, 20413727, 22526919, 26889043
- SP110: ExTRI2; PMID 26590945
- RETNLB: ExTRI2; PMID 30323677
- CD3E: ExTRI2; PMID 17195214
- MAP3K5: ExTRI2; PMID 29408488
- ATF5: ExTRI2 (2 up, 0 down); PMID 36621538, 18832568
- USP15: ExTRI2; PMID 30459344
- MVP: ExTRI2 (2 up, 0 down); PMID 22318991, 31044552
- CDC42: ExTRI2; PMID 36250981
- WNT5B (Wnt family member 5B): ExTRI2; PMID 30166344
- KDM2B: ExTRI2; PMID 21252908
- MMP13: ExTRI2, TRRUST, GEREDB (123 up, 6 down); PMID 12734180, 19022820, 19783677, 12133815, 22273691, 10765924, 23473976, 23417988 and 102 more
- NOX4: ExTRI2, TRRUST (23 up, 1 down); PMID 20622120, 26297216, 24946933, 22572850, 20457132, 33757467, 25557278, 23306835 and 13 more
- CCR8: ExTRI2 (2 up, 0 down); PMID 37935468, 33589525
- DCTN6 (dynactin subunit 6): ExTRI2 (6 up, 3 down); PMID 30393128, 27452523, 19447221, 23840429, 22843228, 7209112, 24691500, 21790895 and 2 more
- MTA1: ExTRI2 (4 up, 1 down); PMID 20010875, 27320813, 20519513, 20022949, 37892177, 31682847
- CDKN2C: ExTRI2; PMID 31853279, 36283853
- GAD1 (glutamate decarboxylase 1): ExTRI2; PMID 33542926
- TWIST1: ExTRI2, TRRUST, NTNU Curated (39 up, 1 down); PMID 22253230, 25368381, 28223364, 24011086, 31253871, 34352281, 17403902, 24220622 and 27 more
- MIR31: ExTRI2 (6 up, 1 down); PMID 37178508, 33655578, 29605672, 26138368, 29051494
- CCL4: ExTRI2, TRRUST, CytReg, DoRothEA_A (5 up, 2 down); PMID 11342414, 22030901, 27737814, 34824546, 32508531, 24116893, 25257976, 24360910 and 1 more
- NELFCD (negative elongation factor complex member C/D): ExTRI2; PMID 21502401
- MMP15: ExTRI2; PMID 27046058
- IGKV4-1: ExTRI2 (2 up, 0 down); PMID 10867646, 22042369
- ALOX12: ExTRI2; PMID 7729529, 33658823
- B3GNT5: ExTRI2; PMID 26144047
- STS: ExTRI2 (4 up, 0 down); PMID 33391484, 31903272, 31338007
- CD83: ExTRI2, TRRUST, DoRothEA_A (19 up, 1 down); PMID 19164127, 11275263, 18755511, 10910920, 12857898, 26129803, 23339870, 19498044 and 8 more
- SOX2: ExTRI2 (5 up, 0 down); PMID 32739873, 36184801, 34755264, 33576874, 28339079, 30606669
- SP3: ExTRI2; PMID 18053089
- TNFRSF6B: ExTRI2 (9 up, 0 down); PMID 31229617, 19050262, 30587127, 29057478, 19039087
- PTPN1: ExTRI2 (9 up, 1 down); PMID 21483233, 23139353, 27984084, 22580159, 18281274, 24204775, 29890336, 23612372
- DLL4 (delta like canonical Notch ligand 4): ExTRI2 (3 up, 0 down); PMID 31165736, 26766040, 26712946
- C9orf72: ExTRI2; PMID 29055436
- STK39: ExTRI2, TRRUST (7 up, 0 down); PMID 18787102, 19343169, 35272484
- LGALS3: ExTRI2 (4 up, 0 down); PMID 24650367, 14961764, 34938784, 37973791, 27012551
- NHERF1: ExTRI2 (2 up, 0 down); PMID 29899468
- BMP7: ExTRI2; PMID 28885620
- VENTX: ExTRI2; PMID 36388981
- HDGF: ExTRI2; PMID 21468425
- HIF3A: ExTRI2 (2 up, 0 down); PMID 25847716, 21069422, 29643458
- CDH11: ExTRI2 (2 up, 0 down); PMID 30987656, 21798287
- MPST: ExTRI2; PMID 28877979
- MIR181A1: ExTRI2 (2 up, 0 down); PMID 34483933, 29858071
- CCL25: ExTRI2 (2 up, 0 down); PMID 35782530, 21368655
- LUM: ExTRI2; PMID 16565384
- CAT (catalase): ExTRI2 (14 up, 1 down); PMID 11340302, 8625304, 21284490, 18992726, 10094826, 11728812, 37759979, 14669993 and 8 more
- SNRPA1: ExTRI2; PMID 28954886
- MIR155HG: ExTRI2 (6 up, 0 down); PMID 17173072, 28087411, 24059932, 24769202, 21515911, 12661002
- GRM2: ExTRI2 (4 up, 0 down); PMID 16764720, 23670591
- CCND2: ExTRI2, TRRUST (17 up, 0 down); PMID 18504428, 21790895, 22859062, 14978074, 11313274, 21637860, 28127258, 11314046 and 8 more
- SLC15A3: ExTRI2; PMID 29991810
- IGF1R: ExTRI2, NTNU Curated (5 up, 2 down); PMID 23416929, 18178561, 26567220, 29518496, 26837769, 25674239, 32284739, 25520502 and 1 more
- IL23A (interleukin 23 subunit alpha): ExTRI2, TRRUST, CytReg, NTNU Curated, DoRothEA_A (80 up, 1 down); PMID 17569750, 17707233, 20876114, 19122653, 17982049, 19592489, 17182554, 20228197 and 43 more
- MIR99B: ExTRI2 (2 up, 0 down); PMID 33109608
- USP28: ExTRI2; PMID 38076191
- PTPRO: ExTRI2 (2 up, 0 down); PMID 24128416, 25034527, 31448453
- NGFR: ExTRI2 (6 up, 0 down); PMID 36273237
- TRPM6: ExTRI2; PMID 27925186
- UAP1: ExTRI2; PMID 35883652
- ROR1 (ROR family WNT receptor 1): ExTRI2 (3 up, 0 down); PMID 29292499, 28790171, 31992855
- S100A10: ExTRI2; PMID 22069124
- NTN1: ExTRI2 (11 up, 0 down); PMID 18692059, 20305387, 25824964, 19721007, 26393880, 33282228
- VIM (vimentin): ExTRI2 (22 up, 4 down); PMID 8420985, 27122540, 31100307, 22993319, 31512144, 32000730, 31289505, 28735033 and 20 more
- EDAR: ExTRI2 (2 up, 0 down); PMID 11882293, 19619491
- ZC3H12D: ExTRI2; PMID 22036805
- PLPPR4: ExTRI2; PMID 9781666, 11244505, 15185841
- RBPJ: ExTRI2 (2 up, 0 down); PMID 24892805, 12700242
- MEFV: ExTRI2, TFactS; PMID 12147250
- MMP8 (matrix metallopeptidase 8): ExTRI2 (14 up, 0 down); PMID 36005758, 31279213, 26848572, 36608565, 28009484, 27050077, 36040233, 29071384 and 6 more
- KRT10: ExTRI2 (3 up, 0 down); PMID 20887552, 23528210
- RTN4: ExTRI2; PMID 37890359
- ADAMTS5: ExTRI2 (7 up, 0 down); PMID 26438479, 23963448, 30468453, 31840212
- GSTK1: ExTRI2 (3 up, 0 down); PMID 25271104, 8770536, 18554678
- PPP1R1A (protein phosphatase 1 regulatory inhibitor subunit 1A): ExTRI2; PMID 19477908
- EGFL7: ExTRI2; PMID 27650497, 36072982
- SHH: ExTRI2, NTNU Curated (31 up, 0 down); PMID 18772349, 16481354, 25495001, 22461522, 25990213, 29329593, 16849549, 35805202 and 7 more
- KRAS: ExTRI2; PMID 34046348
- FGG: ExTRI2; PMID 17543500, 25265579
- UGT1A1: ExTRI2 (3 up, 8 down); PMID 23130636, 34536821, 27060662, 21983082
- PENK: ExTRI2 (3 up, 0 down); PMID 11595755, 1990263
- CEACAM1: ExTRI2, TRRUST (8 up, 0 down); PMID 11306560, 30778796, 11751883
- SIPA1L1: ExTRI2; PMID 24133254
- CHUK: ExTRI2 (7 up, 7 down); PMID 22290291, 24215713, 19728335, 32687454, 37847185, 37605307, 30119182, 20501937 and 9 more
- TBX15: ExTRI2 (2 up, 0 down); PMID 27327083
- BIRC6: ExTRI2; PMID 23103562
- TIMP2: ExTRI2 (4 up, 3 down); PMID 19788921, 30129054, 32806646, 25153068, 19187648, 37704831, 25250801, 26261502
- ERBB3: ExTRI2 (2 up, 0 down); PMID 26595522, 32206115
- BLK: ExTRI2; PMID 19351960, 9660839, 24091983, 22696686
- PPP1R14A: ExTRI2 (5 up, 0 down); PMID 23275439, 25031021
- FTMT: ExTRI2 (2 up, 0 down); PMID 7797515, 25624418, 32455741
- MIR124-3: ExTRI2; PMID 30844390
- DCN: ExTRI2 (5 up, 0 down); PMID 22414830, 12221085, 9089489
- TRAP1: ExTRI2; PMID 9799101
- HOXC4: ExTRI2 (4 up, 0 down); PMID 23178148
- PLOD1: ExTRI2; PMID 33420370
- SLC16A1: ExTRI2 (6 up, 0 down); PMID 27880818, 17786924, 24853433, 22184616, 30189359, 21300765
- CDK1: ExTRI2 (9 up, 0 down); PMID 33707466, 36681899, 30628717, 25573280, 28222396, 20812379, 31693889, 30320402 and 1 more
- TRPA1 (transient receptor potential cation channel subfamily A member 1): ExTRI2 (3 up, 0 down); PMID 36847817, 28240277, 33805042
- CD274: ExTRI2 (22 up, 3 down); PMID 37249301, 32754266, 31379842, 33462141, 31388782, 32539182, 35265200, 38182069 and 19 more
- MCM2: ExTRI2 (2 up, 0 down); PMID 33109220, 37658445
- CD276: ExTRI2; PMID 33492448
- SFTPA1: ExTRI2, TRRUST (14 up, 0 down); PMID 12040027, 15564781, 16581766, 23031213, 25406276, 18079322, 21474333
- ROCK2: ExTRI2 (5 up, 0 down); PMID 29269245, 15276023, 26268439
- NFATC1: ExTRI2 (6 up, 0 down); PMID 31991837, 26600673, 34488926, 18710934, 34122118, 30682334
- ANGPTL2: ExTRI2; PMID 31214838
- DTX1: ExTRI2; PMID 21983543
- PTN: ExTRI2; PMID 30497491
- C16orf82: ExTRI2 (2 up, 0 down); PMID 37086012
- MIR215: ExTRI2 (3 up, 0 down); PMID 31042008, 34249905
- SLC25A27: ExTRI2, TRRUST, DoRothEA_A (4 up, 1 down); PMID 20385226, 22580300, 29315581, 23210978
- WNT6: ExTRI2; PMID 24123681
- ERBB2: ExTRI2 (11 up, 0 down); PMID 23346199, 19138055, 15743888, 28820056, 23065756, 21757288, 9188464, 15087380 and 1 more
- DRD1: ExTRI2 (3 up, 0 down); PMID 36410273
- KCNH2: ExTRI2 (3 up, 0 down); PMID 17311278, 25395240
- EZH1: ExTRI2; PMID 36005299, 30228822
- EPHA1: ExTRI2 (2 up, 0 down); PMID 37700193, 33199830
- C3AR1: ExTRI2; PMID 35837068
- IGKV1D-27: ExTRI2; PMID 32501543
- CCR4: ExTRI2; PMID 31972002, 27356745, 28645139
- AGTRAP: ExTRI2 (4 up, 0 down); PMID 20554912, 24218433
- TLR1: ExTRI2; PMID 37011486
- CYP4B1: NTNU Curated; PMID 15048876
- SLC23A2: ExTRI2 (5 up, 6 down); PMID 17643393, 22041898, 37246402, 37276798, 30285481, 19254685, 34285658, 19232538
- PLA2G4A: ExTRI2 (30 up, 0 down); PMID 20069553, 19280714, 26593914, 15358156, 21520062, 21702012, 27932980, 24616552 and 9 more
- IL20: ExTRI2, CytReg (9 up, 0 down); PMID 17255956, 34698806, 33935453, 22745913, 17495961
- CD40: ExTRI2, TRRUST, DoRothEA_A (64 up, 5 down); PMID 19164127, 9733827, 11313274, 17031478, 19118532, 11751910, 11830590, 17507309 and 55 more
- ZNF580: ExTRI2 (3 up, 0 down); PMID 21830064
- FOSB: ExTRI2, HTRI; PMID 20018891, 35402225
- NFAT5: ExTRI2 (2 up, 0 down); PMID 28356704, 36068919, 24043824
- CALR: ExTRI2; PMID 29679556
- FCGR1A: ExTRI2 (2 up, 0 down); PMID 16516295, 9748323
- IL7: ExTRI2 (2 up, 0 down); PMID 31383742, 25550546, 24691500
- PIEZO1: ExTRI2 (2 up, 0 down); PMID 37891953, 35988445
- HLA-E: ExTRI2 (2 up, 0 down); PMID 11137213
- TNFSF10: ExTRI2, TRRUST, GEREDB (37 up, 4 down); PMID 11544302, 20542572, 21243522, 12615723, 11553609, 20150555, 35265081, 17892398 and 22 more
- S100A9: ExTRI2 (5 up, 0 down); PMID 19670424, 29795379, 28771806, 29764904, 17101129
- CCL15: ExTRI2, CytReg (6 up, 0 down); PMID 16364464, 15179048
- SENP1: ExTRI2; PMID 21777808
- SRC (SRC proto-oncogene, non-receptor tyrosine kinase): ExTRI2 (4 up, 0 down); PMID 28502904, 19926394, 32397672, 23220195, 30713566, 20129247
- GLP1R: ExTRI2; PMID 17045357
- TAL1: ExTRI2; PMID 18495761
- IL10: ExTRI2, TRRUST, CytReg, DoRothEA_A (99 up, 30 down); PMID 19124729, 9310124, 19122653, 22070873, 18077329, 27324129, 30176162, 8704212 and 126 more
- FEN1: ExTRI2; PMID 31467180
- CREBBP: ExTRI2; PMID 6799258
- MARVELD2: ExTRI2 (2 up, 0 down); PMID 31688605
- PRDM2 (PR/SET domain 2): ExTRI2; PMID 20557878
- PLEK: ExTRI2 (2 up, 1 down); PMID 15047827, 12729920, 11319715
- KIT: ExTRI2 (5 up, 3 down); PMID 24008320, 32809970, 30825668, 20385359, 38017299, 26587973, 17405917
- BCL2L12: ExTRI2; PMID 17431130
- MTHFR: ExTRI2; PMID 18065414, 16274753
- DMP1: ExTRI2, NTNU Curated (3 up, 5 down); PMID 17546045, 26902421, 21062982, 35726215
- OIP5: ExTRI2 (2 up, 0 down); PMID 37993335
- TMOD1: ExTRI2 (2 up, 0 down); PMID 25398440
- SPI1: ExTRI2; PMID 19966852
- EDN1: ExTRI2, HTRI, TRRUST, NTNU Curated, DoRothEA_A (54 up, 4 down); PMID 18226221, 21334436, 10969841, 33245410, 27391329, 12670494, 12871749, 15855633 and 41 more
- CBR1: ExTRI2; PMID 28681587
- NFKB2: ExTRI2, TFactS, DoRothEA_A; PMID 19549902, 7541912
- TNFSF12: ExTRI2; PMID 16887827, 27441657
- PDGFRA: ExTRI2 (6 up, 0 down); PMID 19648113, 35365618, 20617572, 20583210
- LGALS8: ExTRI2; PMID 30597146
- EIF4H (eukaryotic translation initiation factor 4H): ExTRI2; PMID 23776612
- CCNL2: ExTRI2; PMID 17179947
- IL2: ExTRI2, TRRUST, TFactS, CytReg, DoRothEA_A (119 up, 10 down); PMID 11035116, 18207244, 19968887, 7623820, 9233628, 11145913, 12027419, 15477007 and 158 more
- APOH: ExTRI2 (2 up, 0 down); PMID 20665665
- RELA: ExTRI2 (51 up, 11 down); PMID 29044882, 27353028, 20651843, 21503108, 21540330, 30315268, 34764323, 24364112 and 88 more
- CXCR1: ExTRI2 (6 up, 1 down); PMID 24770886, 17533374, 37567327, 37207443, 32248596, 29256349, 22157716
- MUC2: ExTRI2, TRRUST, GEREDB (19 up, 0 down); PMID 12686724, 18176092, 12237307, 24006894, 18765724, 30747230, 15665513, 20198339 and 4 more
- SRRT: ExTRI2 (2 up, 0 down); PMID 26404762
- TM7SF2: ExTRI2; PMID 23935851
- BCL3: ExTRI2, TRRUST, TFactS, DoRothEA_A (20 up, 1 down); PMID 11387332, 14530344, 18815299, 29973688, 12586626, 25089799, 12902482, 17963943 and 8 more
- CDX1: ExTRI2 (2 up, 0 down); PMID 22749770, 15894614
- ULK1: ExTRI2; PMID 31683603
- WNT7A: ExTRI2; PMID 22677559
- GSTP1: ExTRI2, TRRUST, DoRothEA_A (6 up, 0 down); PMID 15013838, 14555224, 20387634, 25271104, 15313425
- CDK4: ExTRI2, TRRUST, DoRothEA_A (4 up, 0 down); PMID 18425349, 27668411, 24296733
- LTB (lymphotoxin beta): ExTRI2, CytReg (5 up, 0 down); PMID 8786306, 22742857, 15034048, 19003818, 22354988, 15910501, 15035852, 22921830
- TNC: ExTRI2, TRRUST, NTNU Curated, DoRothEA_A (11 up, 2 down); PMID 9154819, 20723226, 25973315, 34564696, 18061975, 31889095, 32416730, 31881378 and 4 more
- ACSL3: ExTRI2; PMID 37920878
- S100P: ExTRI2 (2 up, 0 down); PMID 27784747
- MEOX1: ExTRI2; PMID 36711864
- IGF2BP3: ExTRI2; PMID 28465487
- CRYGEP: ExTRI2; PMID 34938730
- CD163 (CD163 molecule): ExTRI2 (5 up, 0 down); PMID 34146541, 22807450, 33233484, 36857852, 35053345, 26970370
- APOA4: ExTRI2; PMID 28821873
- HSPD1 (heat shock protein family D (Hsp60) member 1): ExTRI2, NTNU Curated (8 up, 0 down); PMID 19945465, 37997993, 34998273, 34453119, 33428903, 27460076
- UPK1B: ExTRI2 (3 up, 0 down); PMID 16354592, 15140401
- PF4: ExTRI2; PMID 30267476
- UBC: ExTRI2; PMID 31261719
- LYPD5: ExTRI2; PMID 27278328
- VNN1: ExTRI2 (2 up, 0 down); PMID 28316092, 21544513, 31323030
- CTNND1: ExTRI2 (2 up, 0 down); PMID 25156800
- F2RL3: ExTRI2; PMID 21164077
- PRMT7: ExTRI2; PMID 35288557
- TRPV1 (transient receptor potential cation channel subfamily V member 1): ExTRI2 (5 up, 0 down); PMID 30205521, 37269788, 32388008
- IKBKE: ExTRI2, NTNU Curated (7 up, 0 down); PMID 15939554, 22737270, 30029010, 17259348
- CAPN1: ExTRI2; PMID 25904072
- HLA-G (major histocompatibility complex, class I, G): ExTRI2 (7 up, 2 down); PMID 8550813, 17072500, 37450351, 30802770, 11137213, 19758196
- HK2: ExTRI2 (4 up, 0 down); PMID 29696133, 33718248, 38044588, 36264688, 23866118
- LAMC2: ExTRI2 (2 up, 0 down); PMID 24990076, 27333824, 36070364
- CELF2: ExTRI2; PMID 25870297
- CD8A: ExTRI2 (2 up, 1 down); PMID 28193872, 38046568, 28760660
- EDARADD: ExTRI2; PMID 28024466, 37838280
- CDH2: ExTRI2 (11 up, 4 down); PMID 16132038, 34445544, 27775688, 37394155, 23824089, 28107418, 30621631, 20068166 and 6 more
- ALCAM: ExTRI2 (4 up, 1 down); PMID 21572107, 21508219, 27252538, 31883226, 27494849
- RNLS: ExTRI2 (5 up, 0 down); PMID 33338501, 27333047, 25171187
- IL19: ExTRI2, CytReg (2 up, 0 down); PMID 18539194, 33935453
- SLC5A2: ExTRI2 (5 up, 1 down); PMID 33387601, 33864813
- GRK2: ExTRI2; PMID 24036448
- WNK4: ExTRI2 (2 up, 0 down); PMID 35272484, 34489970
- SRPK1: ExTRI2; PMID 34964567
- TRIP10: ExTRI2; PMID 15047827
- CDH5 (cadherin 5): ExTRI2 (4 up, 3 down); PMID 31396656, 38003272, 32426871, 21629247, 34922602, 29390073
- MUC5AC: ExTRI2, TRRUST, NTNU Curated (92 up, 4 down); PMID 19841186, 24487386, 29644902, 28024734, 19852193, 29604272, 34421304, 21229383 and 58 more
- ARNT: ExTRI2; PMID 29926531
- PRDX5 (peroxiredoxin 5): ExTRI2; PMID 25748490
- ATF3: ExTRI2 (2 up, 1 down); PMID 29476964, 15199129, 23896517, 33299340
- MIR186: ExTRI2; PMID 28394356
- IFIT2: ExTRI2; PMID 25889446
- ALOX15: ExTRI2 (2 up, 0 down); PMID 27594770, 11225735
- PLAUR (plasminogen activator, urokinase receptor): ExTRI2, TRRUST, DoRothEA_A (52 up, 2 down); PMID 19020743, 12244126, 27377703, 29945448, 19818349, 22261521, 21081472, 19436306 and 23 more
- NRP2: ExTRI2 (2 up, 0 down); PMID 29671604, 37946610
- PIK3CA: ExTRI2; PMID 37687774, 18335034, 29169370, 33400797
- TNFRSF1B: ExTRI2 (10 up, 1 down); PMID 22228740, 20511707, 12586626, 21994466, 22833357, 19179628, 33298885, 18192488 and 5 more
- YBX1 (Y-box binding protein 1): ExTRI2 (4 up, 1 down); PMID 27922666, 31153975, 28672959
- CASP9: ExTRI2, TRRUST (7 up, 2 down); PMID 20056115, 32225068, 31638199, 34910443, 27084536, 16716309, 16046551, 16098144
- ADRB2: ExTRI2 (2 up, 0 down); PMID 11597920
- SLC12A2: ExTRI2 (3 up, 1 down); PMID 35272484, 33628092, 28490320, 29658079
- PIM1: ExTRI2 (7 up, 0 down); PMID 30809095, 36446848, 19895669, 36223640, 28193872, 11777968
- GBA2: ExTRI2; PMID 30651583
- RACK1: ExTRI2 (4 up, 1 down); PMID 23905995, 14645685, 34621174, 23555900, 33311444, 30849478
- OPA1: ExTRI2 (2 up, 0 down); PMID 23453807, 32315597
- SMAD2: ExTRI2; PMID 31391207
- PLA2G2A: ExTRI2, TRRUST, TFactS (2 up, 0 down); PMID 11899260, 19850938, 22831644
- MT1M: ExTRI2; PMID 15638028
- TXNRD2: ExTRI2; PMID 33658823
- MAP3K14 (mitogen-activated protein kinase kinase kinase 14): ExTRI2 (11 up, 0 down); PMID 16223731, 17729113, 33867851, 25963989, 25622756, 16937494, 9928991, 15084608 and 10 more
- PAPPA: ExTRI2 (3 up, 0 down); PMID 16269458, 22997483
- G3BP1: ExTRI2; PMID 22447108
- WNT3A: ExTRI2; PMID 29065410
- FUT3: ExTRI2 (2 up, 0 down); PMID 28973293
- MIR107: ExTRI2; PMID 37300691
- HAS3: ExTRI2 (2 up, 0 down); PMID 28107185, 25843802
- PRPF40A: ExTRI2; PMID 9794404
- DRAM1: ExTRI2; PMID 32265434
- MAPK14: ExTRI2; PMID 34934622
- IRF9: ExTRI2; PMID 32373385
- RASGEF1B: ExTRI2 (3 up, 0 down); PMID 32866686
- SNORD95: ExTRI2; PMID 11581383
- PTPRG: ExTRI2; PMID 29180649
- IL7R: ExTRI2, HTRI (8 up, 0 down); PMID 18226221, 27821177, 24550492, 24799710, 15722553, 37368952
- ACTA1: ExTRI2 (10 up, 1 down); PMID 18790992, 31088682, 36852808, 28339089, 37394155, 36615756, 25749779, 36442621 and 4 more
- IL13: ExTRI2 (21 up, 2 down); PMID 12208876, 12676792, 12743571, 23564227, 18931077, 17389581, 29489062, 15191916 and 18 more
- PDE5A: ExTRI2; PMID 26108184
- MIR222: ExTRI2 (2 up, 0 down); PMID 22267590, 24931456
- MIR30C1: ExTRI2; PMID 26826240
- BAMBI: ExTRI2; PMID 24448807
- CFLAR (CASP8 and FADD like apoptosis regulator): ExTRI2, TRRUST, GOA, DoRothEA_A (77 up, 12 down); PMID 15986355, 19343319, 15723831, 18222423, 18073330, 28485511, 11359904, 21219576 and 101 more
- PRKCQ: ExTRI2 (2 up, 0 down); PMID 35447530
- FGF16: ExTRI2 (4 up, 0 down); PMID 20097674
- IFIT1B: ExTRI2; PMID 34495694
- REG1B: ExTRI2 (3 up, 0 down); PMID 17525802, 18250470
- TRAF5: ExTRI2; PMID 20161788, 15914563, 27182285
- POU2F2: ExTRI2, TRRUST (6 up, 0 down); PMID 9360945, 26361887, 23293002, 23241883, 16709832, 23989979, 18544347, 26019213 and 1 more
- MS4A1: ExTRI2; PMID 26283682, 32482755
- TSPO: ExTRI2 (3 up, 1 down); PMID 31510070, 29649428
- FANCD2 (FA complementation group D2): ExTRI2 (3 up, 1 down); PMID 23538752, 25838973, 24040035, 19934314, 23764397
- BACE2: ExTRI2; PMID 31856384
- ITGAM: ExTRI2 (2 up, 0 down); PMID 8101106
- OPRD1: NTNU Curated; PMID 17150179
- CRHR1: ExTRI2, TRRUST, GEREDB, DoRothEA_A (3 up, 0 down); PMID 20233629
- PTX3: ExTRI2, HTRI, TFactS, DoRothEA_A (25 up, 3 down); PMID 18226221, 25797258, 22447522, 33617838, 30268796, 28489600, 18162608, 26644796 and 18 more
- CHMP2A: ExTRI2; PMID 21901538
- CTPS1: ExTRI2; PMID 34281398
- HTRA1: ExTRI2 (2 up, 0 down); PMID 23982886, 36903482
- GBP1: ExTRI2, NTNU Curated (3 up, 0 down); PMID 14741045, 28592529
- ICAM1: ExTRI2, HTRI, TRRUST, TFactS, NTNU Curated, DoRothEA_A (87 up, 6 down); PMID 7957928, 19351910, 16455661, 10926553, 9188493, 10738944, 10092659, 10946302 and 119 more
- MIR429: ExTRI2; PMID 34094673
- PLIN1: ExTRI2, TRRUST (3 up, 0 down); PMID 17272828, 24219284
- ADAM17: ExTRI2 (8 up, 0 down); PMID 30709842, 26514426, 37185939, 24196392, 15647744, 17999917
- IL6: ExTRI2, TRRUST, TFactS, GOA, SIGNOR, CytReg, NTNU Curated, DoRothEA_A (198 up, 62 down); PMID 10329846, 10903137, 11327783, 11504280, 12058956, 12887736, 14532843, 15756023 and 266 more
- SAA1: ExTRI2, TRRUST, NTNU Curated (10 up, 0 down); PMID 23391827, 16236134, 7706280, 28458624, 28941781, 11278660, 18175929, 31060494 and 3 more
